TSPAN6 (tetraspanin 6)
Signalling relations curated in SPIKE. Organism: Homo sapiens.

Interacts with: RIF1 (Y2H) [PMID 17145710]; LRIF1 (Y2H) [PMID 16169070]; CHD3 (IP) [PMID 16169070]